cytokinin oxidase (cytokinin oxidase 3, CKX3, UniProt Q9LTS3)

Organism: Arabidopsis thaliana
EC: 1.5.99.-

Reactions catalysed:
N6-dimethylallyladenine + FAD + Water + Hydrogen Ion => 3-Methyl-2-butenal + FADH + Adenine
isopentenyl adenosine + FAD + Water + Hydrogen Ion => Adenosine + FADH + 3-Methyl-2-butenal
FAD + Water + Hydrogen Ion + trans-zeatin => Adenine + FADH + 3-methyl-4-trans-hydroxy-2-butenal
Cis-zeatin + FAD + Water + Hydrogen Ion => 3-methyl-4-cis-hydroxy-2-butenal + FADH + Adenine
trans-zeatin riboside + FAD + Water + Hydrogen Ion => 3-methyl-4-trans-hydroxy-2-butenal + FADH + Adenosine

Function:
Cytokinin oxidase 3 is an enzyme localized to either the endoplasmic reticulum or the vacuole that catalyzes two reactions in the cytokinins degradation pathway: the conversion of N6-dimethylallyladenine into 3-methyl-2-butenal and adenine and the conversion of trans-zeatin into 3-methyl-4-trans-hydroxy-2-butenal and adenine. In Arabidopsis thaliana, cytokinin oxidase is encoded by 4 differentially expressed genes (CKX1, CKX2, CKX3, CKX4). Note that CKX1 will not catalyze the conversion of trans-zeatin into 3-methyl-4-trans-hydroxy-2-butenal and adenine. It has not yet been determined if cytokinin oxidase also catalyzes the other three reactions in the cytokinins degradation pathway: the conversion of isopentenyl adenosine into adenosine and 3-methyl-2-butenal, the conversion of cis-zeatin into 3-methyl-4-cis-hydroxy-2-butenal and adenine, and the conversion of trans-zeatin riboside into 3-methyl-4-trans-hydroxy-2-butenal and adenosine.